kita (ZFIN:ZDB-GENE-980526-464)
GO-CAM causal activity model. Organism: Danio rerio.

Annotated activities:
- kita acts causally upstream of or within melanocyte differentiation [genetic interaction: PMID 17257055]
- kita acts causally upstream of or within melanocyte apoptotic process [mutant phenotype: PMID 23724125]
- kita acts causally upstream of or within stem cell fate commitment [mutant phenotype: PMID 23364331]
- kita acts causally upstream of or within gastro-intestinal system smooth muscle contraction [mutant phenotype: PMID 23297728]
- kita acts causally upstream of or within developmental pigmentation [mutant phenotype: PMID 19956727]
- kita acts causally upstream of or within pigmentation [mutant phenotype: PMID 9007256]
- kita acts causally upstream of or within melanocyte migration [mutant phenotype: PMID 10393121]